Drug: Sodium propionate (NF)
KEGG drug D05872
Also called: Sodium propionate hydrate

Properties
Formula: C3H5O2. Na. xH2O

Efficacy
Pharmaceutic aid (preservative)

Classification
Anatomical Therapeutic Chemical (ATC) classification > S SENSORY ORGANS > S01 OPHTHALMOLOGICALS > S01A ANTIINFECTIVES > S01AX Other antiinfectives > S01AX10 Sodium propionate

Comment
ATC code: S01AX10
Chemical structure group: DG01126

Cross-references
CAS: 6700-17-0
PubChem: 47207533
LigandBox: D05872
